# Transferred to 1.3.1.122 and 5.5.1.34
EC 1.3.1.99
Class: Oxidoreductases > Acting on the CH-CH group of donors > With NAD+ or NADP+ as acceptor

Comment
  Transferred entry: iridoid synthase. Now known to be catalyzed by two different enzymes, EC 1.3.1.122, (S)-8-oxocitronellyl enol synthase, and EC 5.5.1.34, (+)-cis,trans-nepetalactol synthase

History
  EC 1.3.1.99 created 2013, deleted 2019
